Regulon: STM1555 regulon
Species: Photorhabdus luminescens subsp. laumondii TTO1
Database: RegPrecise 3
Biological process: Sugar utilization
Regulator family: LacI
Regulator locus tag: plu3733
Regulog: STM1555 - Enterobacteriales
Regulator type: Transcription factor
Regulation mode: repressor
Size: 3 genes in 2 operons
Method: comparative genomics reconstruction; positions are relative to the first gene's start codon

Regulated operons:
- STM1555. Site: TCATGAAACCGGTTACATGA at -167 (score 6.9). Genes: STM1555 (plu3734): Transcriptional regulator, LacI family.
- nhaX-malY. Site: TTATGAAACCAATTACATGA at -105 (score 6.2). Genes: nhaX (plu3732): Predicted sugar transporter, Na+/H+ antiporter family; malY (plu3731): beta-cystathionase; Maltose regulon modulator.
